Organism: Mus musculus

Receptors in cell-cell communication lists:
- Cntn2 (Contactin-2): listed by ConnectomeDB2025; most lists have ligand and receptor the other way round; inferred from the human pair; PMID 1720120
- Nfasc (Neurofascin): listed by ConnectomeDB2025; inferred from the human pair; PMID 11728309

Ligand: Nrcam
Protein name: Neuronal cell adhesion molecule